EC 2.5.1.63: adenosyl-fluoride synthase (BRENDA) (part 2 of 2)
Reaction: S-adenosyl-L-methionine + fluoride = 5'-deoxy-5'-fluoroadenosine + L-methionine

Protein in Streptomyces xinghaiensis: A0A068VNW5 (gene flA4) [O'Hagan 2015]; A0A068VNW5 [Tu 2020, Ma 2016]
Natural substrates and products in Streptomyces xinghaiensis: S-adenosyl-L-methionine + fluoride -> 5'-deoxy-5'-fluoroadenosine + L-methionine [O'Hagan 2015]
Substrates and products in Streptomyces xinghaiensis: S-adenosyl-L-methionine + fluoride -> 5'-deoxy-5'-fluoroadenosine + L-methionine [Tu 2020, Ma 2016]; S-adenosyl-L-methionine + chloride <=> 5'-deoxy-5'-chloroadenosine + L-methionine [Ma 2016]
Inhibitors (-) in Streptomyces xinghaiensis: Ca2+ (about 25% loss of activity) [Ma 2016]; Cu2+ (about 70% loss of activity) [Ma 2016]; EDTA (about 40% loss of activity) [Ma 2016]; Fe2+ (about 30% loss of activity) [Ma 2016]; Mg2+ (about 40% loss of activity) [Ma 2016]; Mn2+ (about 35% loss of activity) [Ma 2016]; Ni2+ (about 30% loss of activity) [Ma 2016]; Sn2+ (about 30% loss of activity) [Ma 2016]; Zn2+ (about 50% loss of activity) [Ma 2016]
KM in Streptomyces xinghaiensis: 0.0351 mM for S-adenosyl-L-methionine ((LELELKLK)2-tagged enzyme, pH 6.0, 40°C) [Tu 2020]; 0.0362 mM for S-adenosyl-L-methionine (wild-type, pH 6.0, 40°C) [Tu 2020]; 0.0411 mM for S-adenosyl-L-methionine (LLLLLLKD-tagged enzyme, pH 6.0, 50°C) [Tu 2020]; 0.0721 mM for S-adenosyl-L-methionine (EWLKAFYEKVLEKLKELF-tagged enzyme, pH 6.0, 60°C) [Tu 2020]; 0.007 mM for S-adenosyl-L-methionine (pH not specified in the publication, temperature not specified in the publication) [Ma 2016]; 8.2 mM for fluoride (pH not specified in the publication, temperature not specified in the publication) [Ma 2016]
kcat in Streptomyces xinghaiensis: 0.0022 s-1 for S-adenosyl-L-methionine ((LELELKLK)2-tagged enzyme, pH 6.0, 40°C) [Tu 2020]; 0.0026 s-1 for S-adenosyl-L-methionine (wild-type, pH 6.0, 40°C) [Tu 2020]; 0.0034 s-1 for S-adenosyl-L-methionine (LLLLLLKD-tagged enzyme, pH 6.0, 50°C) [Tu 2020]; 0.0047 s-1 for S-adenosyl-L-methionine (EWLKAFYEKVLEKLKELF-tagged enzyme, pH 6.0, 60°C) [Tu 2020]; 0.0046 s-1 for S-adenosyl-L-methionine (pH not specified in the publication, temperature not specified in the publication) [Ma 2016]
kcat/KM in Streptomyces xinghaiensis: 0.062 mM-1 s-1 for S-adenosyl-L-methionine ((LELELKLK)2-tagged enzyme, pH 6.0, 40°C) [Tu 2020]; 0.065 mM-1 s-1 for S-adenosyl-L-methionine (EWLKAFYEKVLEKLKELF-tagged enzyme, pH 6.0, 60°C) [Tu 2020]; 0.076 mM-1 s-1 for S-adenosyl-L-methionine (wild-type, pH 6.0, 40°C) [Tu 2020]; 0.082 mM-1 s-1 for S-adenosyl-L-methionine (LLLLLLKD-tagged enzyme, pH 6.0, 50°C) [Tu 2020]; 0.658 mM-1 s-1 for S-adenosyl-L-methionine (pH not specified in the publication, temperature not specified in the publication) [Ma 2016]
Variants in Streptomyces xinghaiensis: fusion of self-assembling amphipathic peptides into the C-terminus of fluorinase leads to proteins capable of self-assembly to form nano-sized particles with different dimensions in aqueous solutions. Peptide LLLLLLKD-tagged enzyme displays improved enzyme activity, thermostability and reusability [Tu 2020]; D16E (complete loss of activity, residue is crucial for substrate SAM binding) [Ma 2016]; F156A (complete loss of activity, residue provides the rear of the hydrophobic pocket) [Ma 2016]; S158A (20% of wild-type activity) [Ma 2016]; T80A (complete loss of activity) [Ma 2016]; T80S (40% loss of activity) [Ma 2016]; Y77A (almost complete loss of activity) [Ma 2016]
pH optimum in Streptomyces xinghaiensis: 6 [Tu 2020]; 4-5 [Ma 2016]
Temperature optimum in Streptomyces xinghaiensis: 40 °C (wild-type) [Tu 2020]; 50 °C (peptide LLLLLLKD-tagged enzyme) [Tu 2020]; 60 °C (peptide EWLKAFYEKVLEKLKELF-tagged enzyme) [Tu 2020]; 40 °C [Ma 2016]
Thermal stability in Streptomyces xinghaiensis: 40 °C (half-life of wild-type, (LELELKLK)2-tagged enzyme is 52 and 55.9 min, respectively) [Tu 2020]; 50 °C (half-life of wild-type, (LELELKLK)2-tagged enzyme, LLLLLLKD-tagged enzyme is 1.12, 3.28 and 82.5 min, respectively) [Tu 2020]; 60 °C (half-life of LLLLLLKD-tagged enzyme and EWLKAFYEKVLEKLKELF-tagged enzyme is 0.72 and 2.49 min, respectively) [Tu 2020]
Storage in Streptomyces xinghaiensis: 25°C, 50 mM Tris-HCl, pH 7.0, stable for 4 days [Ma 2016]
Cloning in Streptomyces xinghaiensis: gene flA, genetic structure and organization, the flA gene is located in close proximity to the corresponding flB gene [O'Hagan 2015]; expression in Escherichia coli [Tu 2020]
Names used in Streptomyces xinghaiensis: fluorinase [O'Hagan 2015]; FlA4 [Tu 2020]

Protein in Streptomyces sp. MA37: flA1 (W0W999) [Sun 2016, Yeo 2017, Sun 2018]
Substrates and products in Streptomyces sp. MA37: 5'-deoxy-5'-chloroadenosine + L-methionine <=> S-adenosyl-L-methionine + chloride [Sun 2016]; 5'-deoxy-5'-chloroadenosine + L-selenomethionine <=> S-adenosyl-L-selenomethionine + chloride (use of L-selenomethionine increases the yield by around 2fold) [Sun 2016]; by coupling the reactions, conversion of 5'-deoxy-5'-chloroadenosine to 5'-fluoro-5'-deoxyadenosine can be achieved [Sun 2016]; S-adenosyl-L-methionine + fluoride <=> 5'-deoxy-5'-fluoroadenosine + L-methionine [Sun 2016]; 2'-deoxyadenosyl-L-methionine + fluoride -> 2'-deoxy-5'-fluoroadenosine + L-methionine [Yeo 2017]; S-(2-amino-6-deaminoadenosyl)-L-methionine + fluoride -> 2-amino-5-deamino-5'-deoxy-5'-fluoroadenosine + L-methionine [Yeo 2017]; S-(2-aminoadenosyl)-L-methionine + fluoride -> 2-amino-5'-deoxy-5'-fluoroadenosine + L-methionine [Yeo 2017]; S-(2-chloroadenosyl)-L-methionine + fluoride -> 2-chloro-5'-deoxy-5'-fluoroadenosine + L-methionine [Yeo 2017]; S-(2-ethynyladenosyl)-L-methionine + fluoride -> 2-ethynyl-5'-deoxy-5'-fluoroadenosine + L-methionine [Yeo 2017]; 2'-deoxy-2-ethynyladenosyl-L-methionine + fluoride <=> 2'-deoxy-2-ethynyl-5'-fluoroadenosine + L-methionine [Sun 2018]
KM in Streptomyces sp. MA37: 0.0084 mM for 5'-deoxy-5'-chloroadenosine (wild-type, pH not specified in the publication, temperature not specified in the publication) [Sun 2016]; 0.0092 mM for S-adenosyl-L-methionine (mutant F213Y/A279L, pH not specified in the publication, temperature not specified in the publication) [Sun 2016]; 0.0095 mM for 5'-deoxy-5'-chloroadenosine (mutant F213Y/A279L, pH not specified in the publication, temperature not specified in the publication) [Sun 2016]; 0.0222 mM for S-adenosyl-L-methionine (mutant A279Y, pH not specified in the publication, temperature not specified in the publication) [Sun 2016]; 0.0346 mM for S-adenosyl-L-methionine (wild-type, pH not specified in the publication, temperature not specified in the publication) [Sun 2016]; 0.0593 mM for 5'-deoxy-5'-chloroadenosine (mutant A279Y, pH not specified in the publication, temperature not specified in the publication) [Sun 2016]
kcat in Streptomyces sp. MA37: 0.0003 s-1 for S-adenosyl-L-methionine (mutant F213Y/A279L, pH not specified in the publication, temperature not specified in the publication) [Sun 2016]; 0.0018 s-1 for S-adenosyl-L-methionine (mutant A279Y, pH not specified in the publication, temperature not specified in the publication) [Sun 2016]; 0.0022 s-1 for 5'-deoxy-5'-chloroadenosine (wild-type, pH not specified in the publication, temperature not specified in the publication) [Sun 2016]; 0.0037 s-1 for S-adenosyl-L-methionine (wild-type, pH not specified in the publication, temperature not specified in the publication) [Sun 2016]; 0.0088 s-1 for 5'-deoxy-5'-chloroadenosine (mutant A279Y, pH not specified in the publication, temperature not specified in the publication) [Sun 2016]; 0.0643 s-1 for 5'-deoxy-5'-chloroadenosine (mutant F213Y/A279L, pH not specified in the publication, temperature not specified in the publication) [Sun 2016]
kcat/KM in Streptomyces sp. MA37: 0.043 mM-1 s-1 for S-adenosyl-L-methionine (mutant F213Y/A279L, pH not specified in the publication, temperature not specified in the publication) [Sun 2016]; 0.08 mM-1 s-1 for S-adenosyl-L-methionine (mutant A279Y, pH not specified in the publication, temperature not specified in the publication) [Sun 2016]; 0.108 mM-1 s-1 for S-adenosyl-L-methionine (wild-type, pH not specified in the publication, temperature not specified in the publication) [Sun 2016]; 0.149 mM-1 s-1 for 5'-deoxy-5'-chloroadenosine (mutant A279Y, pH not specified in the publication, temperature not specified in the publication) [Sun 2016]; 0.268 mM-1 s-1 for 5'-deoxy-5'-chloroadenosine (wild-type, pH not specified in the publication, temperature not specified in the publication) [Sun 2016]; 6.798 mM-1 s-1 for 5'-deoxy-5'-chloroadenosine (mutant F213Y/A279L, pH not specified in the publication, temperature not specified in the publication) [Sun 2016]
Variants in Streptomyces sp. MA37: A279Y (about 3fold improved conversion of the non-native substrate 5'-deoxy-5'-chloroadenosine into 5'-fluoro-5'-deoxyadenosine. Mutant displays an improved kcat value in the conversion of 5'-deoxy-5'-chloroadenosine into S-adenosyl-L-methionine but a reduced kcat value in the conversion of S-adenosyl-L-methionine into 5'-fluoro-5'-deoxyadenosine) [Sun 2016]; F213Y/A279L (about 3fold improved conversion of the non-native substrate 5'-deoxy-5'-chloroadenosine into 5'-fluoro-5'-deoxyadenosine. Mutant displays an improved kcat value in the conversion of 5'-deoxy-5'-chloroadenosine into S-adenosyl-L-methionine but a reduced kcat value in the conversion of S-adenosyl-L-methionine into 5'-fluoro-5'-deoxyadenosine) [Sun 2016]; A279L (mutant with increased activity towards unnatural substrates) [Yeo 2017]; F213Y (mutant with increased activity towards unnatural substrates) [Yeo 2017]; F213Y/ A279L (mutant with increased activity towards unnatural substrates) [Yeo 2017]
Temperature optimum in Streptomyces sp. MA37: 42 °C [Sun 2016]
Application in Streptomyces sp. MA37: synthesis (deveopment of a coupled chlorinase-fluorinase system for rapid transhalogenation. The chlorinase shares a substrate tolerance with the fluorinase, enabling these two enzymes to cooperatively produce 5'-fluorodeoxy-2-ethynyladenosine (5'-FDEA) in up to 91.6% yield in 1 h) [Sun 2018]
Names used in Streptomyces sp. MA37: FlA1 [Sun 2016]

Protein in Nocardia brasiliensis: a South American hospital pathogen, gene flA [O'Hagan 2015]; flA2 (W8JNL4) (gene nobA) [Wang 2014]
Natural substrates and products in Nocardia brasiliensis: S-adenosyl-L-methionine + fluoride -> 5'-deoxy-5'-fluoroadenosine + L-methionine [O'Hagan 2015, Wang 2014]
Metals and ions in Nocardia brasiliensis: Mg2+ (slightly activating) [Wang 2014]; Mn2+ (slightly activating) [Wang 2014]
Activators (+) in Nocardia brasiliensis: EDTA [Wang 2014]
Inhibitors (-) in Nocardia brasiliensis: Cu2+ [Wang 2014]; Fe2+ [Wang 2014]; Zn2+ [Wang 2014]
KM in Nocardia brasiliensis: 0.416 mM for S-adenosyl-L-methionine (pH 7.5, 26°C, recombinant enzyme) [Wang 2014]; 4.153 mM for fluoride (pH 7.5, 26°C, recombinant enzyme) [Wang 2014]
kcat in Nocardia brasiliensis: 0.0012 s-1 for fluoride (pH 7.5, 26°C, recombinant enzyme) [Wang 2014]; 0.0023 s-1 for S-adenosyl-L-methionine (pH 7.5, 26°C, recombinant enzyme) [Wang 2014]
Function in Nocardia brasiliensis: evolution (the enzyme belongs to the fluorinases group of the DUF62 enzyme family) [Wang 2014]; metabolism (enzyme NobA shows similar halide specificity and characteristics to the fluorination enzyme FlA of the fl pathway) [Wang 2014]; essential residue S158 of NbA is required for activity [Wang 2014]
Variants in Nocardia brasiliensis: S158A (site-directed mutagenesis, recombinant mutant protein NobA-S158A completely loses fluorination activity) [Wang 2014]
Subunits in Nocardia brasiliensis: hexamer (6 * 34700 recombinant enzyme, SDS-PAGE) [Wang 2014]
Molecular weight in Nocardia brasiliensis: 34700 Da [Wang 2014]; 200000 Da (recombinant enzyme, gel filtration) [Wang 2014]
pH optimum in Nocardia brasiliensis: 6.5 [Wang 2014]
pH range in Nocardia brasiliensis: 5-9.5 (activity range, profile overview) [Wang 2014]
Temperature optimum in Nocardia brasiliensis: 37 °C (the optimal temperature for fluorination reactivity is 37°C. At this temperature S-adenosyl-L-methionine degradation is also expedited. 26°C can provide acceptable activity and slow down the degradation of S-adenosyl-L-methionine and is therefore used for kinetic studies) [Wang 2014]
Cloning in Nocardia brasiliensis: gene flA, genetic structure and organization [O'Hagan 2015]; gene nobA, DNA and amino acid sequence determination and analysis, sequence comparisons, recombinant expression of wild-type and mutant His6-tagged enzymes in Escherichia coli strain BL21(DE3) [Wang 2014]
Purification in Nocardia brasiliensis: recombinant wild-type and mutant His6-tagged enzymes from Escherichia coli strain BL21(DE3) by nickel affinity chromatography and gel filtration [Wang 2014]
Names used in Nocardia brasiliensis: fluorinase [O'Hagan 2015, Wang 2014]; NobA [Wang 2014]

Protein in Actinopolyspora mzabensis: SAMN04487820_1174 (A0A1G9FQX8) [Sooklal 2020]
Substrates and products in Actinopolyspora mzabensis: S-adenosyl-L-methionine + fluoride -> 5'-deoxy-5'-fluoroadenosine + L-methionine [Sooklal 2020]
Metals and ions in Actinopolyspora mzabensis: Mg2+ (1 mM, 9.5% stimulation) [Sooklal 2020]
Inhibitors (-) in Actinopolyspora mzabensis: Cu2+ (1 mM, about 31% residual activity) [Sooklal 2020]; EDTA (1 mM, about 9% loss of activity) [Sooklal 2020]; not inhibitory: Mg2+, Mn2+, Co2+ and Fe2+ [Sooklal 2020]; Zn2+ (1 mM, about 31% residual activity) [Sooklal 2020]
Specific activity in Actinopolyspora mzabensis: 0.44 µmol/min/mg (pH 7.2, 65°C) [Sooklal 2020]
pH optimum in Actinopolyspora mzabensis: 7.2 [Sooklal 2020]
Temperature optimum in Actinopolyspora mzabensis: 65 °C [Sooklal 2020]
Temperature range in Actinopolyspora mzabensis: 80 °C (more than 80% of maximum activity) [Sooklal 2020]
Storage in Actinopolyspora mzabensis: 25°C, 2 months, 26% residual activity [Sooklal 2020]; 4°C, 2 months, 84% residual activity [Sooklal 2020]
Cloning in Actinopolyspora mzabensis: expression in Escherichichia coli [Sooklal 2020]
Purification in Actinopolyspora mzabensis: recovery from inclusion bodies after heterologous expression in Escherichia coli [Sooklal 2020]
Names used in Actinopolyspora mzabensis: SAMN04487820_1174 [Sooklal 2020]

Protein in Streptomyces cattleya NBRC14057: SCATT_41540 (F8JPG4) [Iwai 2011]; SCATT_41540 (F8JPG4) (gene flA) [Sergeev 2013a, Sergeev 2013b]
Natural substrates and products in Streptomyces cattleya NBRC14057: S-adenosyl-L-methionine + fluoride -> 5'-deoxy-5'-fluoroadenosine + L-methionine [Sergeev 2013a, Sergeev 2013b]
Substrates and products in Streptomyces cattleya NBRC14057: methylaza-S-adenosyl-L-methionine + fluoride -> ? (optimal molar ratio of substrate to enzyme in this reaction equals to 112:1 for methylaza-S-adenosyl-L-methionine, modelling of methylaza-S-adenosyl-L-methionine bound in the active site using crystal structure with PDB ID 2V7U, reaction kinetics) [Sergeev 2013b]; S-adenosyl-L-methionine + fluoride -> 5'-deoxy-5'-fluoroadenosine + L-methionine (optimal molar ratio of substrate to enzyme in this reaction equals to 19:1 for S-adenosyl-L-methionine) [Sergeev 2013b]

Protein in Actinoplanes sp.: flA3 (R4LHX8) (gene flA) [O'Hagan 2015]
Natural substrates and products in Actinoplanes sp.: S-adenosyl-L-methionine + fluoride -> 5'-deoxy-5'-fluoroadenosine + L-methionine [O'Hagan 2015]
Cloning in Actinoplanes sp.: gene flA, genetic structure and organization, the flA gene is located in close proximity to the corresponding flB gene [O'Hagan 2015]
Names used in Actinoplanes sp.: fluorinase [O'Hagan 2015]

Protein in Streptomyces sp.: flA1 (W0W999) (solated in 2011 from Ghana, gene flA) [O'Hagan 2015]
Natural substrates and products in Streptomyces sp.: S-adenosyl-L-methionine + fluoride -> 5'-deoxy-5'-fluoroadenosine + L-methionine [O'Hagan 2015]
Cloning in Streptomyces sp.: gene flA, genetic structure and organization, the flA gene is located in close proximity to the corresponding flB gene [O'Hagan 2015]
Names used in Streptomyces sp.: fluorinase [O'Hagan 2015]

Protein in Streptomyces cattleya DSM 46488: SCATT_41540 (F8JPG4) [Zhao 2012]; flA (Q70GK9) (gene flA) [Wang 2014]
Natural substrates and products in Streptomyces cattleya DSM 46488: S-adenosyl-L-methionine + fluoride -> 5'-deoxy-5'-fluoroadenosine + L-methionine [Wang 2014]

Protein in Streptomyces cattleya ATCC 35852: SCATT_41540 (F8JPG4) [Li 2010, Eustaquio 2010]
Substrates and products in Streptomyces cattleya ATCC 35852: S-adenosyl-L-methionine + fluoride -> 5'-deoxy-5'-fluoroadenosine + L-methionine [Li 2010]

Protein in Actinoplanes sp. N902-109: flA3 (R4LHX8) (gene flA) [O'Hagan 2015]
Natural substrates and products in Actinoplanes sp. N902-109: S-adenosyl-L-methionine + fluoride -> 5'-deoxy-5'-fluoroadenosine + L-methionine [O'Hagan 2015]

Protein in Streptomyces xinghaiensis NRRL B-24674: A0A068VNW5 (gene flA4) [O'Hagan 2015]
Natural substrates and products in Streptomyces xinghaiensis NRRL B-24674: S-adenosyl-L-methionine + fluoride -> 5'-deoxy-5'-fluoroadenosine + L-methionine [O'Hagan 2015]

Protein in Nocardia brasiliensis ATCC 700358: flA2 (W8JNL4) (gene nobA) [Wang 2014]
Natural substrates and products in Nocardia brasiliensis ATCC 700358: S-adenosyl-L-methionine + fluoride -> 5'-deoxy-5'-fluoroadenosine + L-methionine [Wang 2014]

References:
[Zhao 2012] Zhao, C.; Li, P.; Deng, Z.; Ou, H.Y.; McGlinchey, R.P.; OHagan, D. Insights into fluorometabolite biosynthesis in Streptomyces cattleya DSM46488 through genome sequence and knockout mutants (2012), Bioorg. Chem., 44, 1-7.
[Li 2010] Li, X.G.; Domarkas, J.; OHagan, D. Fluorinase mediated chemoenzymatic synthesis of [18F]-fluoroacetate (2010), Chem. Commun. (Camb. ), 46, 7819-7821.
[Iwai 2011] Iwai, N.; Kitahara, Y.; Kitazume, T. One-pot three-step continuous enzymatic synthesis of 5-fluoro-5-deoxy-D-ribose (2011), J. Mol. Catal. B, 73, 1-4.
[Eustaquio 2010] Eustaquio, A.S.; OHagan, D.; Moore, B.S. Engineering fluorometabolite production: fluorinase expression in Salinispora tropica yields fluorosalinosporamide (2010), J. Nat. Prod., 73, 378-382.
[O'Hagan 2015] O'Hagan, D.; Deng, H. Enzymatic fluorination and biotechnological developments of the fluorinase (2015), Chem. Rev., 115, 634-649.
[Wang 2014] Wang, Y.; Deng, Z.; Qu, X. Characterization of a SAM-dependent fluorinase from a latent biosynthetic pathway for fluoroacetate and 4-fluorothreonine formation in Nocardia brasiliensis (2014), F1000Res., 3, 61-73.
[Sergeev 2013a] Sergeev, M.; Morgia, F.; Javed, M.; Doi, M.; Keng, P. Polymer-immobilized fluorinase: recyclable catalyst for fluorination reactions (2013), J. Mol. Catal. B, 92, 51-56.
[Sergeev 2013b] Sergeev, M.; Morgia, F.; Javed, M.; Doi, M.; Keng, P. Enzymatic radiofluorination: fluorinase accepts methylaza-analog of SAM as substrate for FDA synthesis (2013), J. Mol. Catal. B, 97, 74-79.
[Sun 2016] Sun, H.; Yeo, W.L.; Lim, Y.H.; Chew, X.; Smith, D.J.; Xue, B.; Chan, K.P.; Robinson, R.C.; Robins, E.G.; Zhao, H.; Ang, E.L. Directed evolution of a fluorinase for improved fluorination efficiency with a non-native substrate (2016), Angew. Chem. Int. Ed. Engl., 55, 14277-14280 .
[Tu 2020] Tu, C.; Zhou, J.; Peng, L.; Man, S.; Ma, L. Self-assembled nano-aggregates of fluorinases demonstrate enhanced enzymatic activity, thermostability and reusability (2020), Biomater. Sci., 8, 648-656 .
[Yeo 2017] Yeo, W.; Chew, X.; Smith, D.; Chan, K.; Sun, H.; Zhao, H.; Lim, Y.; Ang, E. Probing the molecular determinants of fluorinase specificity (2017), Chem. Commun. (Camb.), 53, 2559-2562 .
[Sun 2018] Sun, H.; Zhao, H.; Ang, E. A coupled chlorinase-fluorinase system with a high efficiency of trans-halogenation and a shared substrate tolerance (2018), Chem. Commun. (Camb.), 54, 9458-9461 .
[Sooklal 2020] Sooklal, S.; De Koning, C.; Brady, D.; Rumbold, K. Identification and characterisation of a fluorinase from Actinopolyspora mzabensis (2020), Protein Expr. Purif., 166, 105508 .
[Ma 2016] Ma, L.; Li, Y.; Meng, L.; Deng, H.; Li, Y.; Zhang, Q.; Diao, A. Biological fluorination from the sea Discovery of a SAM-dependent nucleophilic fluorinating enzyme from the marine-derived bacterium Streptomyces xinghaiensis NRRL B24674 (2016), RSC Adv., 6, 27047-27051 .